A human signalling or metabolic network element (an asterisk marks a variant)

[Definition]
Ca2+ -> CASR -> GNAQ -> PLCB -> IP3 -> Ca2+ -| PTH

[Steps]
(1) Ca2+ (Calcium cation) activates CASR.
(2) CASR activates GNAQ.
(3) GNAQ activates PLCB (PLCB1, PLCB2, PLCB3, PLCB4).
(4) PLCB leads to IP3 (D-myo-Inositol 1, 4, 5-trisphosphate).
(5) IP3 leads to Ca2+.
(6) Ca2+ inhibits PTH.

[Metabolites]
  Calcium cation (C00076)
  D-myo-Inositol 1,4,5-trisphosphate (C01245)

[Genes]
  CASR; calcium sensing receptor (GeneID 846)
  GNAQ; G protein subunit alpha q (GeneID 2776)
  PLCB1; phospholipase C beta 1 (GeneID 23236)
  PLCB2; phospholipase C beta 2 (GeneID 5330)
  PLCB3; phospholipase C beta 3 (GeneID 5331)
  PLCB4; phospholipase C beta 4 (GeneID 5332)
  PTH; parathyroid hormone (GeneID 5741)

The network described above: CaSR-PTH signaling pathway
KEGG network element N00291, Homo sapiens
Type: Reference

[Network maps]
  CaSR-PTH signaling (nt06318)

[Pathways]
  Parathyroid hormone synthesis, secretion and action (hsa04928)

[References]
  Bouschet T and Henley JM. Calcium as an extracellular signalling molecule: perspectives on the Calcium Sensing Receptor in the brain. C R Biol 328:691-700 (2005) doi:10.1016/j.crvi.2004.10.006
  Khundmiri SJ et al. PTH and Vitamin D. Compr Physiol 6:561-601 (2016) doi:10.1002/cphy.c140071
